Relations of Homo sapiens RANBP3 in PhosphoSitePlus, through Pathway Commons

RANBP3 has its phosphorylation controlled by AKT1 [PMID 17525332, 18280241, 18669648, 19276368, 19351860, 19413330 and 15 more]; RPS6KA1 [PMID 17525332, 18280241, 18669648, 19276368, 19351860, 19413330 and 15 more]; RPS6KA3 [PMID 17525332, 18280241, 18669648, 19276368, 19351860, 19413330 and 15 more].